Complex: Per1-Cry1-Cry2-Nono-Wdr5 complex
Species: Rattus norvegicus
Database: CORUM
Description: The results suggest that NONO probably operates antagonistically to PER proteins in mammalian cells, and that it is essential to normal circadian rhythmicity in mammals and in Drosophila.
Functions: negative regulation of transcription, DNA-templated; ultradian rhythm; rhythmic process
Purification: molecular sieving
Reference: PMID 15860628

Subunits (5):
- Cry1 (cryptochrome circadian regulator 1): Cryptochrome-1
- Cry2 (cryptochrome circadian regulator 2): Cryptochrome-2
- Nono (non-POU domain containing, octamer-binding): Non-POU domain-containing octamer-binding protein 
- Per1 (period circadian regulator 1): Period circadian protein homolog 1 
- Wdr5 (WD repeat domain 5): WD repeat-containing protein 5
